GTP-binding protein GEM (gene GEM, UniProt P55040, HMDBP11454, locus 8q13-q21); also called GTP-binding mitogen-induced T-cell protein, RAS-like protein KIR

Organism: Homo sapiens
Location: Cell membrane; Peripheral membrane protein; Cytoplasmic side
General function: Involved in GTP binding
Specific function: Could be a regulatory protein, possibly participating in receptor-mediated signal transduction at the plasma membrane. Has guanine nucleotide-binding activity but undetectable intrinsic GTPase activity
Domains: Ras (PF00071)

Associated metabolites:
Guanosine triphosphate; Guanosine diphosphate; Guanosine monophosphate

Gene Ontology:
Component: cell part; membrane
Function: guanyl nucleotide binding; gtpase activity; gtp binding; guanyl ribonucleotide binding; binding; nucleotide binding; catalytic activity; hydrolase activity; hydrolase activity, acting on acid anhydrides; hydrolase activity, acting on acid anhydrides, in phosphorus-containing anhydrides; pyrophosphatase activity; purine nucleotide binding; nucleoside-triphosphatase activity
Process: signal transduction; regulation of cellular process; intracellular signal transduction; small gtpase mediated signal transduction; regulation of biological process; biological regulation

References:
PMID 14702039, PMID 15489334, PMID 7912851, PMID 7809057, PMID 9115241, PMID 11956230